Mtfp1 (MGI:MGI:1916686)
Organism: Mus musculus
Type: Gene Ontology causal activity model

Annotated activities:
- Mtfp1 acts causally upstream of or within mitochondrial membrane organization [sequence alignment: PMID 15155745]
- Mtfp1 has no recorded molecular function [no data found: GO_REF:0000015]
Other statements:
- Mtfp1 (located in mitochondrion) [sequence alignment: PMID 15155745]